Organism: Homo sapiens

Regulation collected from pathway and interaction resources:
- Signalling regulators without a cited paper, each activates [this gene product]: AAAS, NUP153, NUP155, NUP188, NUP205, NUP210, NUP214, NUP35, NUP42, NUP43, NUP50, NUP85, NUP88, NUP93, NUP98, POM121, RAE1, RANBP2, SEH1L, TPR [Wang]
- Binding partners, no direction known: ALYREF [HINT, HPRD, Wang; PMID 23084401, 37020021, 11707413]; CASC3 [HINT, IntAct, Lit-BM-17, SPIKE; PMID 14973490, 16209946, 16797590, 16923391, 16931718, 19033377, 19410547, 19478851, 20479275, 22522823, 23084401, 33961781, 35705093, 26186194, 17145710]; EIF4A3 [HINT, HPRD, IntAct, Lit-BM-17, SPIKE; PMID 14730019, 16209946, 16601204, 16923391, 16931718, 19033377, 19410547, 19478851, 20479275, 23084401, 33007253, 35705093, 36867703, 37020021, 22961380, 17145710]; IPO13 [HINT, HPRD, IntAct, Lit-BM-17; PMID 11447110, 21139563, 23435562]; NXF1 [HPRD, SPIKE, Wang; PMID 11707413, 16713569]; PYM1 [HINT, IntAct; PMID 16209946, 19410547, 19478851, 23084401, 25616068, 33961781, 18066079]; RBM8A [DIP, HINT, HPRD, HuRI, IntAct, Lit-BM-17, MPPI, SPIKE, Wang; PMID 16170325, 18066079, 19478851, 10662555, 11696323, 11707413, 12730685, 12781131, 14730019, 16209946, 16601204, 16923391, 16931718, 19033377, 19410547, 19417104, 20479275, 23084401, 26496610, 29997244, 33007253, 33961781, 35271311, 35705093, 36867703, 37020021, 22365833, 25416956, 32296183, 32814053, 26186194, 17145710]; RNPS1 [HINT, IntAct, SPIKE, Wang; PMID 17353931, 23084401, 33961781, 17145710]; SMG1 [HINT, InnateDB; PMID 16452507, 19417104, 20371770]; UPF3B [HINT, IntAct, Wang; PMID 16209946, 16601204, 19410547, 19478851, 20479275, 22961380]; YWHAQ [HINT, HPRD, SPIKE; PMID 15324660, 17353931, 17145710]

Intercellular roles and location: intracellular, transmembrane

Target: MAGOH
Identifier: P61326
Protein name: Protein mago nashi homolog